didemethylasterriquinone D synthase
EC 6.4.1.12
Class: Ligases > Forming carbon-carbon bonds > Ligases that form carbon-carbon bonds (only sub-subclass identified to date)
Systematic name: (indol-3-yl)pyruvate:(indol-3-yl)pyruvate ligase (didemethylasterriquinone D-forming)
Also called: didemethylasterriquinone D synthetase; tdiA (gene name)

Reaction:
- 2 ATP + 2 (indol-3-yl)pyruvate = 2 AMP + 2 diphosphate + didemethylasterriquinone D (overall reaction)
- (1a) ATP + (indol-3-yl)pyruvate + [didemethylasterriquinone D synthase] = AMP + diphosphate + (indol-3-yl)pyruvoyl-[didemethylasterriquinone D synthase]
- (1b) ATP + (indol-3-yl)pyruvate + (indol-3-yl)pyruvoyl-[didemethylasterriquinone D synthase] = AMP + diphosphate + didemethylasterriquinone D + [didemethylasterriquinone D synthase]

Reactions in KEGG:
- 2 ATP + 2 Indolepyruvate <=> 2 AMP + 2 Diphosphate + Didemethylasterriquinone D (R13526)
- ATP + Indolepyruvate + Peptidyl-carrier protein <=> ATP + Diphosphate + (Indol-3-yl)pyruvoyl-[peptidyl-carrier protein] (R13527)
- ATP + Indolepyruvate + (Indol-3-yl)pyruvoyl-[peptidyl-carrier protein] <=> ATP + Diphosphate + Didemethylasterriquinone D + Peptidyl-carrier protein (R13528)

Substrates:
- ATP; (indol-3-yl)pyruvate; [didemethylasterriquinone D synthase]; (indol-3-yl)pyruvoyl-[didemethylasterriquinone D synthase]

Products:
- AMP; diphosphate; didemethylasterriquinone D; (indol-3-yl)pyruvoyl-[didemethylasterriquinone D synthase]; [didemethylasterriquinone D synthase]

Pathways:
- Tryptophan metabolism (map00380)

Comment:
- Requires Mg2+. The enzyme, characterized from the fungus Aspergillus nidulans, is a non-ribosomal peptide synthase-like enzyme comprising three domains: an adelylation (A) domain, an ayl-carrier protein (ACP) domain and a thioesterase (TE) domain. The enzyme activates (indol-3-yl)pyruvate by adenylation and catalyses the dimerization/cyclization of two such molecules to form didemethylasterriquinone D. Didemethylasterriquinone D is subsequently converted to terrequinone A, a cytotoxic compound that displays a broad range of bioactivities.

Orthologs:
- didemethylasterriquinone D synthase (tdiA, K28345)

History:
- EC 6.4.1.12 created 2025

References:
- Bok JW et al. Genomic mining for Aspergillus natural products. Chem Biol 13:31-7 (2006) PMID:16426969
- Schneider P et al. A one-pot chemoenzymatic synthesis for the universal precursor of antidiabetes and antiviral bis-indolylquinones. Chem Biol 14:635-44 (2007) PMID:17584611
- Balibar CJ et al. Terrequinone A biosynthesis through L-tryptophan oxidation, dimerization and bisprenylation. Nat Chem Biol 3:584-92 (2007) PMID:17704773
